Trim55 (MGI:MGI:3036269)
Organism: Mus musculus
Type: Gene Ontology causal activity model

Annotated activities:
- Trim55 has identical protein binding [sequence similarity: PMID 15967462]